Reaction class: C6a-C8y:O6a+*-*+O7x:C2b+O6a-C8x+O6a; O1a-O7x:*-C8y:C8y-C8y
KEGG reaction class RC01255 (atom-type changes at the reaction centre, the different atoms and the matched atoms)

Substrate-product pairs
* cis-2-Hydroxycinnamate / Coumarin

Reactions
* cis-2-Hydroxycinnamate <=> Coumarin + H2O (R04999)
